1-(9Z,12Z-octadecadienoyl)-2-(9Z,12Z,15Z-octadecatrienoyl)-3-O-beta-D-galactosyl-sn-glycerol (cpd25075) in ModelSEED biochemistry

formula C45H76O10, charge 0, mass 792.0; SMILES CC/C=C\C/C=C\C/C=C/CCCCCCCC(=O)O[C@H](COC(=O)CCCCCCC/C=C\C/C=C\CCCCC)CO[C@@H]1O[C@H](CO)[C@H](O)[C@H](O)[C@H]1O; InChIKey DRLQFBRXASRGDP-BUBQRNSCSA-N

Synonyms: 1-18:2-2-18:3-monogalactosyldiacylglycerol; 18:2-18:3-MGDG

MetaCyc CPD-8166

Formed in:
- 1,2-(9Z,12Z-octadecadienoyl)-3-O-beta-D-galactosyl-sn-glycerol <=> 2 H+ + 1-(9Z,12Z-octadecadienoyl)-2-(9Z,12Z,15Z-octadecatrienoyl)-3-O-beta-D-galactosyl-sn-glycerol (rxn24867, EC 1.14.99.-)
- O2 + 2 H+ + 1,2-(9Z,12Z-octadecadienoyl)-3-O-beta-D-galactosyl-sn-glycerol + 2 Reduced-ferredoxins <=> 2 H2O + 1-(9Z,12Z-octadecadienoyl)-2-(9Z,12Z,15Z-octadecatrienoyl)-3-O-beta-D-galactosyl-sn-glycerol + 2 Oxidized-ferredoxins (rxn40976, EC 1.14.19.35)
Consumed in:
- 1-(9Z,12Z-octadecadienoyl)-2-(9Z,12Z,15Z-octadecatrienoyl)-3-O-beta-D-galactosyl-sn-glycerol <=> 2 H+ + 1,2-(9Z,12Z,15Z-octadecatrienoyl)-3-O-beta-D-galactosyl-sn-glycerol (rxn24869, EC 1.14.99.-)
- 1-(9Z,12Z-octadecadienoyl)-2-(9Z,12Z,15Z-octadecatrienoyl)-3-O-beta-D-galactosyl-sn-glycerol => H2O + 1,2-(9Z,12Z,15Z-octadecatrienoyl)-3-O-beta-D-galactosyl-sn-glycerol (rxn32597, EC 1.14.99.-)
- UDP-galactose + 1-(9Z,12Z-octadecadienoyl)-2-(9Z,12Z,15Z-octadecatrienoyl)-3-O-beta-D-galactosyl-sn-glycerol <=> UDP + H+ + 1-(9Z,12Z-octadecenoyl)-2-(9Z,12Z,15Z-octadecatrienoyl)-3-O-[alpha-D-galactosyl-(1->6)-O-beta-D-galactosyl]-sn-glycerol (rxn37849)
- O2 + 2 H+ + 1-(9Z,12Z-octadecadienoyl)-2-(9Z,12Z,15Z-octadecatrienoyl)-3-O-beta-D-galactosyl-sn-glycerol + 2 Reduced-ferredoxins <=> 2 H2O + 1,2-(9Z,12Z,15Z-octadecatrienoyl)-3-O-beta-D-galactosyl-sn-glycerol + 2 Oxidized-ferredoxins (rxn43740)